Pathway figure: The Antioxidant Mechanisms Underlying the Aged Garlic Extract- and S-Allylcysteine-Induced Protection.
Paper: The Antioxidant Mechanisms Underlying the Aged Garlic Extract- and S-Allylcysteine-Induced Protection. Ana L. Colín-González, et al. Oxid Med Cell Longev. 2012;2012:907162. PMC3363007, F6
Text mining of the figure suggests these Homo sapiens genes: APP, IL1B, AR

Caption: S-allylcysteine (SAC) prevents the progression of Alzheimer's disease (AD) by multiple mechanisms: (1) antioxidant, SAC scavenges free radicals and oxidant specie (direct antioxidant) and restores glutathione peroxidase, glutathione reductase, and superoxide dismutase levels (indirect antioxidant). Consequently, SAC diminishes lipid peroxidation, DNA fragmentation, protein oxidation, and endoplasmic reticulum (ER) stress. The decrease in endoplasmic reticulum stress attenuates Ca2+ release and the subsequent activation of calpain and the caspase-12-dependent pathway, which altogether decrease the cell death; (2) antiamyloidogenic, SAC decreases Aβ formation and/or increases Aβ clearance. SAC lowers amyloid precursor protein (APP) mRNA expression, BACE (β-site APP cleavage enzyme 1) expression and activity and restores PKC activity under AD-like condition, which benefits APP cleavage and decreases the available APP for Aβ. In addition, SAC can bind to Aβ-inhibiting Aβ fibrillation and destabilizing preformed Aβ-peptide fibrils; (3) anti-inflammatory, SAC decreases IL-1β and TNF-α levels and IL-1β-positive plaque-associated microglia; (4) antitangle, SAC reduces tau2 reactivity and its phosphorylation; this reduction in tau appears to involve GSK-3β protein; (5) anti-glycative; SAC declines both activity and mRNA expression of aldose reductase (AR), which subsequently decreases the production of sorbitol and prevents advanced glycation end products (AGEs) formation, such as carboxymethyllysine (CML) and pentosidine, decreasing glycative stress.
